Organism: Homo sapiens
Source: DisGeNet, disease

Members (96):
1. ABCA4, ADAM9, AGBL5, AHI1, AIPL1, ARHGEF18, ARL2BP, ARL6, ATF6, BBS2, BEST1, CA4, CACNA1F, CACNA2D4, CDHR1, CERKL, CFAP418, CLRN1, CNGA1, CNGA3, CNGB1, CRB1, CRX, DHDDS, DRAM2, EYS, FAM161A, FSCN2, GUCA1A, GUCA1B, GUCY2D, HGSNAT, IDH3B, IFT140, IFT172, IMPDH1, IMPG2, KIZ, KLHL7, LRAT, MAK, MERTK, NEK2, NMNAT1, NR2E3, NRL, OFD1, OPN1LW, OPN1MW, PCARE
2. PDE6A, PDE6B, PDE6G, PITPNM3, POC1B, POMGNT1, PRCD, PROM1, PRPF3, PRPF31, PRPF4, PRPF6, PRPF8, PRPH2, RAB28, RAX2, RBP3, RDH12, REEP6, RGR, RHO, RIMS1, RLBP1, ROM1, RP1, RP2, RP9, RPE65, RPGR, RPGRIP1, SAG, SCAPER, SEMA4A, SLC7A14, SNRNP200, SPATA7, TOPORS, TTC8, TTLL5, TTPA, TUB, TULP1, UNC119, USH2A, ZNF408, ZNF513

Category: Retinitis Pigmentosa